# 16S rRNA (cytidine1409-2'-O)-methyltransferase
EC 2.1.1.227
Class: Transferases > Transferring one-carbon groups > Methyltransferases
Systematic name: S-adenosyl-L-methionine:16S rRNA (cytidine1409-2'-O)-methyltransferase
Also called: TlyA (ambiguous)

[Reaction]
S-adenosyl-L-methionine + cytidine1409 in 16S rRNA = S-adenosyl-L-homocysteine + 2'-O-methylcytidine1409 in 16S rRNA

[Substrates]
S-adenosyl-L-methionine; cytidine1409 in 16S rRNA

[Products]
S-adenosyl-L-homocysteine; 2'-O-methylcytidine1409 in 16S rRNA

[Comment]
The bifunctional enzyme from Mycobacterium tuberculosis 2'-O-methylates cytidine1409 in helix 44 of 16S rRNA and cytidine1920 in helix 69 of 23S rRNA (cf. EC 2.1.1.226, 23S rRNA (cytidine1920-2'-O)-methyltransferase).

[Orthologs]
23S rRNA (cytidine1920-2'-O)/16S rRNA (cytidine1409-2'-O)-methyltransferase (tlyA, K06442): Arabidopsis AT3G25470

[History]
EC 2.1.1.227 created 2011

[References]
Johansen SK et al. Capreomycin binds across the ribosomal subunit interface using tlyA-encoded 2'-O-methylations in 16S and 23S rRNAs. Mol Cell 23:173-82 (2006) PMID:16857584
Maus CE et al. Mutation of tlyA confers capreomycin resistance in Mycobacterium tuberculosis. Antimicrob Agents Chemother 49:571-7 (2005) PMID:15673735
